Organism: Homo sapiens
Source: HPA subcellular, main location

Members (4):
1. CCDC71L, LYZ, NPTX2, SERPINB8

Category: Actin filaments;Golgi apparatus